MNXR171786: reaction in the MetaNetX namespace

Reaction: 2 hydrogencarbonate [side 1] + Cd(2+) [side 1] = 2 hydrogencarbonate [side 2] + Cd(2+) [side 2]
Mass and charge balanced. Transport between compartments.
Compounds:
- hydrogencarbonate (MNXM1094693; chebi:17544), CHO3, charge -1, SMILES [H]OC(=O)[O-]
- Cd(2+) (MNXM733186; chebi:48775), Cd, charge 2, SMILES [Cd+2]

The same reaction in each source database:
- Rhea 62256: Cd(2+)(out) + 2 hydrogencarbonate(out) = Cd(2+)(in) + 2 hydrogencarbonate(in)
